Pathway figure: Endocannabinoid‐mediated long‐term depression of inhibitory transmission (iLTD) in GABAergic pre‐synaptic terminal induced by endogenous brain‐derived neurotrophic factor (BDNF)‐TrkB signaling during the critical period
Paper: Molecular mechanisms of experience‐dependent maturation in cortical GABAergic inhibition. M. Ridzwana Begum, et al. J Neurochem. 2017 Sep;142(5):649-661. PMC5599941, Figure 1
Possible Homo sapiens genes, matched automatically to the figure's text: PLCD3, PLCB3, PLCB4, PLCB2, PLCZ1, PLCG1, PLCB1, PLCE1, PLCD1, BDNF, PLCD4, NTRK2, PLCG2

Caption: Endocannabinoid‐mediated long‐term depression of inhibitory transmission (iLTD) in GABAergic pre‐synaptic terminal induced by endogenous brain‐derived neurotrophic factor (BDNF)‐TrkB signaling during the critical period. Retrograde signaling of endocannabinoids from post‐synaptic pyramidal compartments negatively regulates GABA release from the pre‐synaptic membrane and subsequently causes maturation of the inhibitory circuitry through long‐term depression of inhibitory transmission (iLTD). An acute increase in endogenous BDNF decreases GABA release and promotes iLTD. Phospholipase C (PLC)‐diacylglycerol lipase (DGL) pathway generates the CB1R agonist 2‐arachidonoylglycerol (2‐AG). First, the precursor of 2‐AG, diacylglycerol (DAG) is generated by membrane‐associated PLC that cleaves the phosphate group from the membrane phospholipid precursors when in contact. DAG is then hydrolyzed by DGL to form 2‐AG which is released from the post‐synaptic compartment for retrograde signaling in the pre‐synaptic terminal. The exact mechanism for its release is still unclear. The endocannabinoids then bind to CB1R and sends feedback to decrease the secretion of GABA neurotransmitters.
